Pathway figure: D1 receptor-mediated ERK activation signaling pathway
Paper: Dopamine Signaling in reward-related behaviors. Ja-Hyun Baik. Front Neural Circuits. 2013;7:152. PMC3795306, F1

Caption: D1 receptor-mediated ERK activation signaling pathway. D1 receptor-mediated ERK singling involves interaction with the NMDA glutamtate receptor (see text), which is expressed predominantly in the striatum. The stimulation of D1 receptors is not able to mediate ERK phosphorylation per se, but rather requires endogenous glutamate (). Stimulation of D1 receptors increases calcium influx through NMDA receptors, which involves phosphorylation of the NMDA receptor NR2B subunit by a Src-family tyrosine kinase (). This increased calcium influx activates a number of signaling pathways, including calcium and calmodulin-dependent kinase II (CamKII), which can activate ERK via the Ras-Raf-MEK cascade (; ; ). Upon D1 receptor activation, activated PKA can mediate phosphorylation of DARPP-32 and phosphorylated DARPP-32 can act as potent inhibitor of the protein phosphatase (PP-1), which dephosphorylates another phosphatase, the striatal-enriched tyrosine phosphatase (STEP). Dephosphorylation of STEP activates its phosphatase activity, thus allowing STEP to dephosphorylate ERK. DARPP-32 also acts upstream of ERK, possibly by inhibiting PP-1, which prevents PP-1 from dephosphorylating MEK, the upstream kinase of ERK. Thus, D1 receptor activation increases ERK phosphorylation by preventing its dephosphorylation by STEP, but also by preventing the dephosphorylation of the upstream kinase of ERK, indicating that D1 receptor-mediated ERK activation involved a complex regulation by phosphatases and kinases in addition to the cross talk with glutamate receptor signaling. Phosphorylation status is only notified for DARPP32 and STEP in this figure.
